Rec 15-2739
Cricetinae, Comparative Toxicogenomics Database, MeSH C099870

Interactions in context:
- Rec 15-2739 binds to and results in decreased activity of ADRA1B protein (PMID 11191834)
